Organism: Homo sapiens
Type: enzyme
General function: Involved in monooxygenase activity
Domains: p450 (PF00067)

## Associated metabolites
Cortexolone; Deoxycorticosterone; Cortisol; NADP; NADPH; Pregnenolone; 17a-Hydroxypregnenolone; 17-Hydroxyprogesterone; Oxygen; Corticosterone; Progesterone; Water; Heme; 21-Hydroxypregnenolone; 21-Deoxycortisol; 11beta-Hydroxyprogesterone; 17alpha,21-Dihydroxypregnenolone

## Gene Ontology
Function: heme binding; monooxygenase activity; iron ion binding; electron carrier activity; oxidoreductase activity; cation binding; ion binding; metal ion binding; binding; catalytic activity; transition metal ion binding
Process: oxidation reduction; metabolic process

## References
PMID 15489334

Protein: Cytochrome P450, family 21, subfamily A, polypeptide 2 (gene CYP21A2, UniProt Q08AG9, HMDBP09242, locus 6p21.3)